A biochemical reaction

Equation:
N-Acetylputrescine + H2O <=> Acetate + Putrescine

Compounds:
H2O (C00001, H2O)
Acetate (C00033, C2H4O2)
Putrescine (C00134, C4H12N2)
N-Acetylputrescine (C02714, C6H14N2O)

Substrate-product pairs:
Putrescine / N-Acetylputrescine (RC00096)
Acetate / N-Acetylputrescine (RC00300)

Pathways:
Arginine and proline metabolism (map00330)
Metabolic pathways (map01100)

Modules:
GABA biosynthesis, eukaryotes, putrescine => GABA (M00135)

The reaction described above: N-acetylputrescine acetylhydrolase
KEGG reaction R01156

Enzymes:
acetylputrescine deacetylase (EC 3.5.1.62)

Cross-references:
RHEA: 23415
